EC 2.5.1.15: dihydropteroate synthase (BRENDA) (part 3 of 5)
Reaction: (7,8-dihydropterin-6-yl)methyl diphosphate + 4-Aminobenzoate = diphosphate + 7,8-dihydropteroate

Protein in Plasmodium vivax: studied in [Korsinczky 2004, Pornthanakasem 2016]; DHPS (Q00LY0) (fragment of dihydropteroate synthase) [Auliff 2006]; A5JZS1 (A5JZS1: bifunctional 6-hydroxymethyl-7,8-dihydropterin pyrophosphokinase (HPPK) and dihydropteroate synthase, cf. EC 2.7.6.3) [Yogavel 2018]; Q6Y3G8 [Maghsoodloorad 2019]
Natural substrates and products in Plasmodium vivax: amino acid V585 may be responsible for resistance of Plasmodium vivax to sulfadoxine [Korsinczky 2004]; 2-amino-4-hydroxy-6-hydroxymethyl-7,8-dihydropteridine diphosphate + 4-aminobenzoate -> diphosphate + 7,8-dihydropteroate [Auliff 2006]; (7,8-dihydropterin-6-yl)methyl diphosphate + 4-aminobenzoate -> diphosphate + 7,8-dihydropteroate [Pornthanakasem 2016, Yogavel 2018]; 6-hydroxymethyl-7,8-dihydropterin diphosphate + 4-aminobenzoate -> diphosphate + 7,8-dihydropteroate [Yogavel 2018]
Inhibitors (-) in Plasmodium vivax: cycloguanil [Auliff 2006]; pyrimethamine [Auliff 2006]; WR99210 [Auliff 2006]; dapsone [Pornthanakasem 2016]; sulfadoxine [Pornthanakasem 2016, Yogavel 2018]; sulfathiazole [Pornthanakasem 2016]
Ki in Plasmodium vivax: 0.00011 mM for dapsone (wild-type enzyme, pH 9.0, 37°C) [Pornthanakasem 2016]; 0.00015 mM for sulfathiazole (wild-type enzyme, pH 9.0, 37°C) [Pornthanakasem 2016]; 0.00019 mM for sulfathiazole (mutant enzyme V585A, pH 9.0, 37°C) [Pornthanakasem 2016]; 0.00053 mM for dapsone (mutant enzyme V585A, pH 9.0, 37°C) [Pornthanakasem 2016]; 0.0015 mM for sulfadoxine (wild-type enzyme, pH 9.0, 37°C) [Pornthanakasem 2016]; 0.00295 mM for sulfathiazole (mutant enzyme A383G, pH 9.0, 37°C) [Pornthanakasem 2016]; 0.003 mM for sulfadoxine (mutant enzyme V585A, pH 9.0, 37°C) [Pornthanakasem 2016]; 0.00367 mM for dapsone (mutant enzyme A383G, pH 9.0, 37°C) [Pornthanakasem 2016]; 0.00454 mM for dapsone (mutant enzyme A383G/A553G, pH 9.0, 37°C) [Pornthanakasem 2016]; 0.01553 mM for sulfathiazole (mutant enzyme A383G/A553G, pH 9.0, 37°C) [Pornthanakasem 2016]; 0.01773 mM for dapsone (mutant enzyme S382A/A383G/A553G, pH 9.0, 37°C) [Pornthanakasem 2016]; 0.019 mM for sulfathiazole (mutant enzyme S382A/A383G/A553G, pH 9.0, 37°C) [Pornthanakasem 2016]; 0.0481 mM for sulfadoxine (mutant enzyme A383G, pH 9.0, 37°C) [Pornthanakasem 2016]; 0.176 mM for sulfadoxine (mutant enzyme A383G/A553G, pH 9.0, 37°C) [Pornthanakasem 2016]; 0.227 mM for sulfadoxine (mutant enzyme S382A/A383G/A553G, pH 9.0, 37°C) [Pornthanakasem 2016]
KM in Plasmodium vivax: 0.00015 mM for 4-Aminobenzoate (wild-type enzyme, pH 9.0, 37°C) [Pornthanakasem 2016]; 0.00019 mM for 4-Aminobenzoate (mutant enzyme V585A, pH 9.0, 37°C) [Pornthanakasem 2016]; 0.00026 mM for 4-Aminobenzoate (mutant enzyme S382A/A383G/A553G, pH 9.0, 37°C) [Pornthanakasem 2016]; 0.00033 mM for 4-Aminobenzoate (mutant enzyme A383G, pH 9.0, 37°C) [Pornthanakasem 2016]; 0.00048 mM for 4-Aminobenzoate (mutant enzyme A383G/A553G, pH 9.0, 37°C) [Pornthanakasem 2016]
kcat in Plasmodium vivax: 0.0024 s-1 for 4-Aminobenzoate (wild-type enzyme, pH 9.0, 37°C) [Pornthanakasem 2016]; 0.0024 s-1 for (7,8-dihydropterin-6-yl)methyl diphosphate (wild-type enzyme, pH 9.0, 37°C) [Pornthanakasem 2016]; 0.0029 s-1 for 4-Aminobenzoate (mutant enzyme V585A, pH 9.0, 37°C) [Pornthanakasem 2016]; 0.0029 s-1 for (7,8-dihydropterin-6-yl)methyl diphosphate (mutant enzyme V585A, pH 9.0, 37°C) [Pornthanakasem 2016]; 0.0055 s-1 for 4-Aminobenzoate (mutant enzyme A383G, pH 9.0, 37°C) [Pornthanakasem 2016]; 0.0055 s-1 for (7,8-dihydropterin-6-yl)methyl diphosphate (mutant enzyme A383G, pH 9.0, 37°C) [Pornthanakasem 2016]; 0.006 s-1 for 4-Aminobenzoate (mutant enzyme S382A/A383G/A553G, pH 9.0, 37°C) [Pornthanakasem 2016]; 0.006 s-1 for (7,8-dihydropterin-6-yl)methyl diphosphate (mutant enzyme S382A/A383G/A553G, pH 9.0, 37°C) [Pornthanakasem 2016]; 0.0134 s-1 for 4-Aminobenzoate (mutant enzyme A383G/A553G, pH 9.0, 37°C) [Pornthanakasem 2016]; 0.0134 s-1 for (7,8-dihydropterin-6-yl)methyl diphosphate (mutant enzyme A383G/A553G, pH 9.0, 37°C) [Pornthanakasem 2016]
Function in Plasmodium vivax: drug target (the enzyme is a sulfa drug target in malaria treatment) [Pornthanakasem 2016]; drug target (the enzyme is target of drugs like sulfadoxine (SDX). The SDX effectiveness as an antimalarial drug is increasingly diminished by the rise and spread of drug-resistant mutations) [Yogavel 2018]; metabolism (reactions in the folate biosynthetic pathway) [Yogavel 2018]
Source tissue in Plasmodium vivax: bloodstream form [Auliff 2006]
Variants in Plasmodium vivax: assessment of mutations in DHPS associated with antifolate resistance in several geographical regions [Auliff 2006]; A383G (mutation does not much influence the enzyme catalytic activity. Mutant becomes 13fold more resistant to sulfadoxine than the wild type) [Pornthanakasem 2016]; A383G/A553G (mutation does not much influence the enzyme catalytic activity. Mutant becomes 13fold more resistant to sulfadoxine than the wild type) [Pornthanakasem 2016]; S382A/A383G/A553G (mutation does not much influence the enzyme catalytic activity. Mutant becomes 13fold more resistant to sulfadoxine than the wild type) [Pornthanakasem 2016]; V585A (2fold increase in the level of resistance to sulfadoxine compared with that of the wild type carrying V585A. V585A mutant is 4fold more resistant to dapsone than the wild type) [Pornthanakasem 2016]; A383G (drug resistance mutation. Resistance mutations subtly alters the intricate enzyme/4-aminobenzoate/sulfadoxine interactions such that DHPS affinity for 4-aminobenzoate is diminished only moderately, but its affinity for sulfadoxine is changed substantially) [Yogavel 2018]; A383G (the mutation confers resistance to sulfadoxine) [Yogavel 2018]; A383G (dominant drug resistance mutation. Mutation subtly alters the intricate enzyme-4-amino benzoic acid-sulfadoxine interactions such that DHPS affinity for 4-amino benzoic acid is diminished only moderately, but its affinity for sulfadoxine is changed substantially) [Yogavel 2018]; A553G (drug resistance mutation. Resistance mutations subtly alters the intricate enzyme/4-aminobenzoate/sulfadoxine interactions such that DHPS affinity for 4-aminobenzoate is diminished only moderately, but its affinity for sulfadoxine is changed substantially) [Yogavel 2018]; A553G (the mutation confers resistance to sulfadoxine) [Yogavel 2018]; A553G (dominant drug resistance mutation. Mutation subtly alters the intricate enzyme-4-amino benzoic acid-sulfadoxine interactions such that DHPS affinity for 4-amino benzoic acid is diminished only moderately, but its affinity for sulfadoxine is changed substantially) [Yogavel 2018]; K512D (drug resistance mutation. Resistance mutations subtly alters the intricate enzyme/4-aminobenzoate/sulfadoxine interactions such that DHPS affinity for 4-aminobenzoate is diminished only moderately, but its affinity for sulfadoxine is changed substantially) [Yogavel 2018]; K512D (the mutation confers resistance to sulfadoxine) [Yogavel 2018]; K512D (dominant drug resistance mutation. Mutation subtly alters the intricate enzyme-4-amino benzoic acid-sulfadoxine interactions such that DHPS affinity for 4-amino benzoic acid is diminished only moderately, but its affinity for sulfadoxine is changed substantially) [Yogavel 2018]
Variants in Plasmodium vivax: K512E (drug resistance mutation. Resistance mutations subtly alters the intricate enzyme/4-aminobenzoate/sulfadoxine interactions such that DHPS affinity for 4-aminobenzoate is diminished only moderately, but its affinity for sulfadoxine is changed substantially) [Yogavel 2018]; K512E (the mutation confers resistance to sulfadoxine) [Yogavel 2018]; K512E (dominant drug resistance mutation. Mutation subtly alters the intricate enzyme-4-amino benzoic acid-sulfadoxine interactions such that DHPS affinity for 4-amino benzoic acid is diminished only moderately, but its affinity for sulfadoxine is changed substantially) [Yogavel 2018]; S382A (drug resistance mutation. Resistance mutations subtly alters the intricate enzyme/4-aminobenzoate/sulfadoxine interactions such that DHPS affinity for 4-aminobenzoate is diminished only moderately, but its affinity for sulfadoxine is changed substantially) [Yogavel 2018]; S382A (the mutation confers resistance to sulfadoxine) [Yogavel 2018]; S382A (dominant drug resistance mutation. Mutation subtly alters the intricate enzyme-4-amino benzoic acid-sulfadoxine interactions such that DHPS affinity for 4-amino benzoic acid is diminished only moderately, but its affinity for sulfadoxine is changed substantially) [Yogavel 2018]; V585A (drug resistance mutation. Resistance mutations subtly alters the intricate enzyme/4-aminobenzoate/sulfadoxine interactions such that DHPS affinity for 4-aminobenzoate is diminished only moderately, but its affinity for sulfadoxine is changed substantially) [Yogavel 2018]; V585A (the mutation confers resistance to sulfadoxine) [Yogavel 2018]; V585A (dominant drug resistance mutation. Mutation subtly alters the intricate enzyme-4-amino benzoic acid-sulfadoxine interactions such that DHPS affinity for 4-amino benzoic acid is diminished only moderately, but its affinity for sulfadoxine is changed substantially) [Yogavel 2018]; A383G (high prevalence amino acid mutation observed in Hormozgan Province, southern Iran. The high prevalence of point mutation of Pvdhps genotype necessitates change in programmes and guidelines to eliminate Plasmodium vivax in future) [Maghsoodloorad 2019]; D459A (high prevalence amino acid mutation observed in Hormozgan Province, southern Iran. The high prevalence of point mutation of Pvdhps genotype necessitates change in programmes and guidelines to eliminate Plasmodium vivax in future) [Maghsoodloorad 2019]
Subunits in Plasmodium vivax: homodimer (2 * 85000, SDS-PAGE) [Pornthanakasem 2016]
Molecular weight in Plasmodium vivax: 174000 Da (gel filtration) [Pornthanakasem 2016]
Crystal structure in Plasmodium vivax: hanging-drop vapor-diffusion method at 20°C, crystal structure of the enzyme in complex with four substrates/analogs [Yogavel 2018]; in complex with 6-hydroxymethylpterin diphosphate, pterin, the ATP analog AMPCPP, and 4-aminobenzoate, at 20°C, hanging drop vapor diffusion method, using 20% (w/v) PEG 3350, 0.2 M potassium citrate tribasic monohydrate [Yogavel 2018]; structure of HPPk-DHPS in complex with four substrates/analogs. [Yogavel 2018]
Cloning in Plasmodium vivax: expression in Escherichia coli Rosetta(DE3)pLysS [Pornthanakasem 2016]; expressed in Escherichia coli Rosetta pLysS cells [Yogavel 2018]
Purification in Plasmodium vivax: Ni-NTA agarose column chromatography, Q-Sepharose column chromatography, phenyl FF 16/10 column chromatography, and Superdex S-200 gel filtration [Yogavel 2018]
Application in Plasmodium vivax: medicine (the enzyme is important in predicting the emergence of drug resistance to sulphadoxine-pyrimethamine) [Maghsoodloorad 2019]
Names used in Plasmodium vivax: 7,8-dihydropteroate synthase [Auliff 2006]; DHPS [Auliff 2006]; dihydropteroate synthetase [Auliff 2006]; pvdhps [Auliff 2006]; DHPS-HPPK (bifunctional enzyme) [Pornthanakasem 2016]; dihydropteroate synthase/hydroxymethyldihydropterin pyrophosphokinase (bifunctional enzyme) [Pornthanakasem 2016]; 6-hydroxymethyl-7,8-dihydropterin-pyrophosphokinase-dihydropteroate synthase (bifunctional enzyme) [Yogavel 2018]; HPPK-DHPS [Yogavel 2018]; HPPK-DHPS (bifunctional enzyme with 6-hydroxymethyl-7,8-dihydropterin pyrophosphokinase and dihydropteroate synthase activities) [Yogavel 2018]; PvHPPK-DHPS [Yogavel 2018]; PVX_123230 [Yogavel 2018]

Protein in Mycobacterium tuberculosis: folP1 (P9WND1) [Nopponpunth 1999, Rao 2008]; folP2 (P9WNC9), folP1 (P9WND1) [Gengenbacher 2008]
Natural substrates and products in Mycobacterium tuberculosis: 4-aminobenzoate + (2-amino-4-hydroxy-7,8-dihydropteridin-6-yl)methyl diphosphate -> diphosphate + 7,8-dihydropteroate [Rao 2008]
Substrates and products in Mycobacterium tuberculosis: 2-amino-4-hydroxy-6-hydroxymethyl-7,8-dihydropteridine diphosphate + 4-aminobenzoate -> diphosphate + 7,8-dihydropteroate [Nopponpunth 1999]; binding of 6-hydroxymethyl-7,8-dihydropterin-diphosphate with KD: 117 microM, revealed by fluorescence spectroscopy [Gengenbacher 2008]; binding of 6-hydroxymethyl-7,8-dihydropterin-diphosphate with KD: 4.6 microM, revealed by fluorescence spectroscopy [Gengenbacher 2008]; binding of dapsone (p-aminobenzoate substrate analog) with KD: 168 microM, in absence of 6-hydroxymethyl-7,8-dihydropterin-diphosphate, , revealed by fluorescence spectroscopy [Gengenbacher 2008]; binding of dapsone (p-aminobenzoate substrate analog) with KD: 96 microM, in absence of 6-hydroxymethyl-7,8-dihydropterin-diphosphate, revealed by fluorescence spectroscopy [Gengenbacher 2008]; Rv1207 lacks dihydropteroate synthase activity in presence of 10 microM p-aminobenzoate and 10 microM 6-hydroxymethyl-7,8-dihydropterin-diphosphate, 5 mM MgCl2, 1 mM dithiothreitol, 37°C, pH 7-9.5 [Gengenbacher 2008]; p-aminobenzoate + 6-hydroxymethyl-7,8-dihydropterin-diphosphate -> diphosphate + 7,8-dihydropteroate (5 mM MgCl2, 1 mM dithiothreitol, 37°C, pH 7-9.5) [Gengenbacher 2008]
Inhibitors (-) in Mycobacterium tuberculosis: dapsone [Nopponpunth 1999]; p-Aminosalicylate [Nopponpunth 1999]; sulfamethoxazole [Nopponpunth 1999]; sulfamethoxypyridazine [Nopponpunth 1999]; dapson (KD: 0.2 microM according to molecular modelling) [Rao 2008]; Pteroic acid (PTA, product analog, binds pterin- and 4-aminobenzoate-binding regions) [Rao 2008]; Trp-Lys (WK, highly potent with KD: 0.23 nM according to structure-based molecular modelling and docking, overlaps with pterin monophosphate and pteroic acid binding regions, highly selective for microbial DHPS compared to human pterin and folate-binding enzymes (dihydrofolate reductase, thymidylate synthase)) [Rao 2008]
Ki in Mycobacterium tuberculosis: 0.000013 mM for dapsone [Nopponpunth 1999]; 0.000028 mM for sulfamethoxazole [Nopponpunth 1999]; 0.000031 mM for sulfamethoxypyridazine [Nopponpunth 1999]
KM in Mycobacterium tuberculosis: 0.00037 mM for p-Aminobenzoic acid [Nopponpunth 1999]
Specific activity in Mycobacterium tuberculosis: 0.596 µmol/min/mg (recombinant enzyme) [Nopponpunth 1999]; 0.005 µmol/min/mg (+/-3, assumed inactive because 100times less than folP1 gene product) [Gengenbacher 2008]; 0.577 µmol/min/mg (+/-12, pH 9) [Gengenbacher 2008]
Subunits in Mycobacterium tuberculosis: dimer [Nopponpunth 1999]; homodimer (2 * 34070, gel filtration chromatography) [Gengenbacher 2008]
Molecular weight in Mycobacterium tuberculosis: 60000 Da (gel filtration of Mycobacterium tuberculosis and Mycobacterium leprae dihydropteroate synthase) [Nopponpunth 1999]; 29000 Da (recombinant, hexa-His tagged enzyme, SDS-PAGE) [Gengenbacher 2008]; 33000 Da (recombinant, hexa-His tagged enzyme, SDS-PAGE) [Gengenbacher 2008]; 34070 Da (deduced from primary structure) [Gengenbacher 2008]; 75000 Da (recombinant hexa-His tagged enzyme, gel filtration chromatography) [Gengenbacher 2008]
pH optimum in Mycobacterium tuberculosis: 9 [Nopponpunth 1999]; 9 (according to specific activity) [Gengenbacher 2008]
Storage in Mycobacterium tuberculosis: -80ºC, pH 7.0, 20% glycerol, 10-30% loss of activity in 1 month [Nopponpunth 1999]
Crystal structure in Mycobacterium tuberculosis: structure-based molecular modelling of the missing loop 2 (PDB: 1EYE) using Escherichia coli DHPS (PDB: 1AJZ) for further docking approaches, (i) extraction and docking of pterin monophosphate (PtP), KD(PtP): 0.5 microM, (ii) ternary complex of dapson docked with enzyme-PtP complex, KD(dapson): 0.2 microM, contacts with residues S53, R54, P55, F182, K213, (iii) ternary complex of pteroic acid (PTA) docked with enzyme-PtP complex, contacts with pterin- and 4-aminobenzoate-binding regions, (iv) inhibitor complex with dipeptide Trp-Lys (WK), contacts with residues E51, S53, D21, D86, K213, R253, and four water molecules, KD(WK): 0.23 nM [Rao 2008]; PDB: 2VP8, conforms classical triosephosphate isomerase (TIM) barrel arrangement, 6-hydroxymethyl-7,8-dihydropterin-diphosphate-binding pocket occupied by the histidine 220 side chain compared to leucine 180 in the functional ortholog MtDHPS (PDB: 1EYE), crystals: space group P3(1)21, 2 molecules per asymmetric unit, noncrystallographic dimer in the crystal structure, unit cell parameters: a, b: 80.73, c: 215.94, hanging drop vapour method: 25% ethylene glycole + protein solution (16 mg/ml), 2 days, 18°C [Gengenbacher 2008]
Cloning in Mycobacterium tuberculosis: expression in dihydroxypteroate synthase deficient strain of Escherichia coli [Nopponpunth 1999]; from genomic DNA (strain H37Rv) in pET-21a for expression with C-terminal hexa-His tag in Escherichia coli BL21 (DE3) [Gengenbacher 2008]; from genomic DNA (strain H37Rv) in pQE60 for expression with C-terminal hexa-His tag in Escherichia coli M15 [Gengenbacher 2008]
Purification in Mycobacterium tuberculosis: mycobacterial enzymes, from DEAE-Sepharose and other chromatography steps [Nopponpunth 1999]; recombinant, hexa-His tagged enzyme from bacterial lysate by nickel-nitrilotriacetic acid agarose, elution with 200 mM imidazole, stored at -80°C in 10% glycerol or further purified on by Superdex 200 16/60 gel filtration chromatography [Gengenbacher 2008]; recombinant, hexa-His tagged enzyme from bacterial lysate by nickel-nitrilotriacetic acid agarose, elution with 200 mM imidazole, stored at -80°C in 10% glycerol or further purified on by Superdex 200 GL 10/300 gel filtration chromatography [Gengenbacher 2008]
Application in Mycobacterium tuberculosis: drug development (lead compound for design of antimicrobacterial inhibitors) [Rao 2008]; drug development (cannot bypass DHPS activity during inhibition of the functional ortholog MtDHPS (folP1) as treatment of tuberculosis) [Gengenbacher 2008]; drug development (target in treatment of tuberculosis) [Gengenbacher 2008]
Names used in Mycobacterium tuberculosis: 6-hydroxymethyl-7,8-dihydropteroate synthase [Rao 2008]; DHPS [Rao 2008, Gengenbacher 2008]; folP1 [Gengenbacher 2008]; folP2 [Gengenbacher 2008]; MtDHPS [Gengenbacher 2008]; Mycobacterium tuberculosis dihydropteroate synthase [Gengenbacher 2008]; putative dihydropteroate synthase ortholog [Gengenbacher 2008]; Rv1207 [Gengenbacher 2008]

Protein in Saccharomyces cerevisiae: studied in [Iliades 2004, Lawrence 2005]; FOL1 (P53848) [Berglez 2005, Fernley 2007]
Natural substrates and products in Saccharomyces cerevisiae: 2-amino-4-hydroxy-6-hydroxymethyl-7,8-dihydropteridine diphosphate + 4-aminobenzoate -> diphosphate + 7,8-dihydropteroate [Fernley 2007]
Substrates and products in Saccharomyces cerevisiae: 2-amino-4-hydroxy-6-hydroxymethyl-7,8-dihydropteridine + 4-aminobenzoate -> 7,8-dihydropteroate + diphosphate [Berglez 2005]
Inhibitors (-) in Saccharomyces cerevisiae: dapsone [Fernley 2007]; sulfachloropyridazine [Fernley 2007]; sulfamethoxazole [Fernley 2007]
Ki in Saccharomyces cerevisiae: 0.00068 mM for dapsone (wild tpye) [Fernley 2007]; 0.00205 mM for dapsone (mutant T557A) [Fernley 2007]; 0.00295 mM for sulfachloropyridazine (wild tpye) [Fernley 2007]; 0.00371 mM for sulfamethoxazole (mutant T557A) [Fernley 2007]; 0.0063 mM for sulfachloropyridazine (mutant T557A) [Fernley 2007]; 0.0085 mM for sulfamethoxazole (wild tpye) [Fernley 2007]; 0.0148 mM for dapsone (mutant P559S) [Fernley 2007]; 0.0513 mM for sulfachloropyridazine (mutant P559S) [Fernley 2007]; 0.0543 mM for sulfamethoxazole (mutant P559S) [Fernley 2007]; 0.096 mM for sulfachloropyridazine (mutant T557A/P559S) [Fernley 2007]; 0.76 mM for sulfamethoxazole (mutant T557V/P559S) [Fernley 2007]; 0.94 mM for sulfachloropyridazine (mutant T557V/P559S) [Fernley 2007]; 1.16 mM for dapsone (mutant T557A/P559S) [Fernley 2007]; 1.17 mM for sulfamethoxazole (mutant T557A/P559S) [Fernley 2007]; 1.29 mM for dapsone (mutant T557V/P559S) [Fernley 2007]
KM in Saccharomyces cerevisiae: 0.0004 mM for 2-Amino-4-hydroxy-6-hydroxymethyl-7,8-dihydropteridine (recombinant bifunctional fusion protein encoding dihydropterin pyrophosphokinase and dihyropteroate synthase domains of the trifunctional enzyme dihydroneopterin aldolase-dihydropterin pyrophosphokinase-dihydropteroate synthase) [Berglez 2005]; 0.0038 mM for 4-Aminobenzoate (recombinant bifunctional fusion protein encoding dihydropterin pyrophosphokinase and dihyropteroate synthase domains of the trifunctional enzyme dihydroneopterin aldolase-dihydropterin pyrophosphokinase-dihydropteroate synthase) [Berglez 2005]; 0.0034 mM for p-Aminobenzoic acid (wild type) [Fernley 2007]; 0.0485 mM for p-Aminobenzoic acid (mutant P559S) [Fernley 2007]; 0.103 mM for p-Aminobenzoic acid (mutant T557A) [Fernley 2007]; 1.161 mM for p-Aminobenzoic acid (mutant T557V/P559S) [Fernley 2007]; 4.02 mM for p-Aminobenzoic acid (mutant T557A/P559S) [Fernley 2007]
Specific activity in Saccharomyces cerevisiae: 1.25 µmol/min/mg (recombinant bifunctional fusion protein encoding dihydropterin pyrophosphokinase and dihyropteroate synthase domains of the trifunctional enzyme dihydroneopterin aldolase-dihydropterin pyrophosphokinase-dihydropteroate synthase) [Berglez 2005]
Variants in Saccharomyces cerevisiae: T597V/P599S (the mutant has very low p-aminobenzoic acid dependence, short generation time and and high sulfamethoxazole resistance. Upregulated p-aminobenzoic acid synthesis is implicated as a mechanism for sulfa drug resistance) [Iliades 2004]; coupled enzymatic spectrophotometric assay to measure the activity of DHPS [Fernley 2007]; P559S (mutant with implicated sulfa drug resistance) [Fernley 2007]; T557A (mutant with implicated sulfa drug resistance) [Fernley 2007]; T557A/P559S (mutant with implicated sulfa drug resistance) [Fernley 2007]; T557V/P559S (mutant with implicated sulfa drug resistance) [Fernley 2007]
Subunits in Saccharomyces cerevisiae: dimer (recombinant bifunctional fusion protein encoding dihydropterin pyrophosphokinase and dihyropteroate synthase domains of the trifunctional enzyme dihydroneopterin aldolase-dihydropterin pyrophosphokinase-dihydropteroate synthase) [Berglez 2005]
Molecular weight in Saccharomyces cerevisiae: 110000 Da (recombinant bifunctional fusion protein encoding dihydropterin pyrophosphokinase and dihyropteroate synthase domains of the trifunctional enzyme dihydroneopterin aldolase-dihydropterin pyrophosphokinase-dihydropteroate synthase, gel filtration) [Berglez 2005]
pH optimum in Saccharomyces cerevisiae: 8.5 (dihydropteroate synthase activity of the recombinant bifunctional fusion protein consisting of dihydropterin diphosphokinase and dihyropteroate synthase domains) [Berglez 2005]
pH range in Saccharomyces cerevisiae: 7-9.3 (pH 7.0: about 50% of maximal activity, pH 9.3: about 60% of maximal activity, dihydropteroate synthase activity of the recombinant bifunctional fusion protein encoding dihydropterin pyrophosphokinase and dihyropteroate synthase domains of the trifunctional enzyme dihydroneopterin aldolase-dihydropterin pyrophosphokinase-dihydropteroate synthase) [Berglez 2005]
pH stability in Saccharomyces cerevisiae: 6.5-10 (stable, dihydropteroate synthase activity of the recombinant bifunctional fusion protein encoding dihydropterin pyrophosphokinase and dihyropteroate synthase domains of the trifunctional enzyme dihydroneopterin aldolase-dihydropterin pyrophosphokinase-dihydropteroate synthase) [Berglez 2005]
Storage in Saccharomyces cerevisiae: -20°C, enzyme remains active in 50% glycerol, 1 mM MgCl2, 5 mM 2-mercaptoethanol, stable for long term-storage, dihydropteroate synthase activity of the recombinant bifunctional fusion protein encoding dihydropterin pyrophosphokinase and dihyropteroate synthase domains of the trifunctional enzyme dihydroneopterin aldolase-dihydropterin pyrophosphokinase-dihydropteroate synthase [Berglez 2005]; 4°C, or -20°C, without glycerol, enzyme denaturates, dihydropteroate synthase activity of the recombinant bifunctional fusion protein encoding dihydropterin pyrophosphokinase and dihyropteroate synthase domains of the trifunctional enzyme dihydroneopterin aldolase-dihydropterin pyrophosphokinase-dihydropteroate synthase [Berglez 2005]
Crystal structure in Saccharomyces cerevisiae: a complex of the purified bifunctional 6-hydroxymethyl-7,8-dihydropterin pyrophosphokinase/dihydropteroate synthase with a pterin monophosphate substrate analogue, structure solved by molecular replacement and refined to 2.3 A resolution [Lawrence 2005]; recombinant bifunctional fusion protein encoding dihydropterin pyrophosphokinase and dihyropteroate synthase domains of the trifunctional enzyme dihydroneopterin aldolase-dihydropterin pyrophosphokinase-dihydropteroate synthase [Berglez 2005]
Cloning in Saccharomyces cerevisiae: gene encoding bifunctional 6-hydroxymethyl-7,8-dihydropterin pyrophosphokinase/dihydropteroate synthase, cloned and expressed in Escherichia coli [Lawrence 2005]; cDNA encoding dihydropterin pyrophosphokinase and dihyropteroate synthase domains of the trifunctional enzyme dihydroneopterin aldolase-dihydropterin pyrophosphokinase-dihydropteroate synthase is cloned. This bi-functional enzyme is expressed as a His6 fusion protein in Escherichia coli [Berglez 2005]; expression in Escherichia coli [Fernley 2007]
Purification in Saccharomyces cerevisiae: recombinant bifunctional fusion protein encoding dihydropterin pyrophosphokinase and dihyropteroate synthase domains of the trifunctional enzyme dihydroneopterin aldolase-dihydropterin pyrophosphokinase-dihydropteroate synthase [Berglez 2005]
Names used in Saccharomyces cerevisiae: DHPS [Iliades 2004, Lawrence 2005, Berglez 2005, Fernley 2007]; dihydroneopterin aldolase-dihydropterin pyrophosphokinase-dihydropteroate synthase (trifunctional enzyme) [Berglez 2005]; 7,8-dihydropteroate synthase [Fernley 2007]; dihydropteroate synthase [Fernley 2007]

Protein in Streptococcus pneumoniae: studied in [Vinnicombe 1999, Haasum 2001, Nasr 2020]; sulA (P59655) [Levy 2008]
Natural substrates and products in Streptococcus pneumoniae: 2-amino-4-hydroxy-6-hydroxymethyl-7,8-dihydropteridine diphosphate + 4-aminobenzoate -> diphosphate + 7,8-dihydropteroate [Vinnicombe 1999]; (7,8-dihydropterin-6-yl)methyl diphosphate + 4-aminobenzoate -> diphosphate + 7,8-dihydropteroate [Nasr 2020]
Substrates and products in Streptococcus pneumoniae: p-aminobenzoic acid + 6-hydroxymethyl-7,8-dihydropterin diphosphate -> diphosphate + 7,8-dihydropteroate (substrate binding order: 6-hydroxymethyl-7,8-dihydropterin diphosphate binds prior to p-aminobenzoic acid, 6-hydroxymethyl-7,8-dihydropterin diphosphate binding with KD: 33 +/-6 microM (k(on): 260000 1/M*s, k(off): 8.7 1/s) as revealed by fluorescence spectroscopy, p-aminobenzoic acid binding to diphosphate-enzyme complex: KD: 0.13 +/-0.02 microM; product: diphosphate-binding allows binding of p-aminobenzoic acid or p-aminobenzoic acid analogues, diphosphate binding with KD: 350 +/-20 microM (k(on): 56000 1/M*s, k(off): 21 1/s) as revealed by fluorescence spectroscopy) [Levy 2008]
Inhibitors (-) in Streptococcus pneumoniae: dihydrofolate [Vinnicombe 1999]; folate [Vinnicombe 1999]; sulfamethoxazole [Vinnicombe 1999]; sulfanilamide [Vinnicombe 1999]; sulfaquinoxazoline [Vinnicombe 1999]; sulfathiazole (competitive to 4-aminobenzoate) [Haasum 2001]; sulfamethoxazole (a sulfonamide, KD = 2.3 +/-0.1 microM as revealed by fluorescence spectroscopy) [Levy 2008]; (E)-2-cyano-N-(4-[[(3,4-dimethylisoxazol-5-yl)amino]sulfonyl]phenyl)-3-(ethylamino)-3-(2',3',4',6'-tetra-O-acetyl-beta-D-glucopyranosylthio)acrylamide [Nasr 2020]; (E)-2-cyano-N-(4-[[(3,4-dimethylisoxazol-5-yl)amino]sulfonyl]phenyl)-3-(ethylamino)-3-(ethylthio)-acrylamide [Nasr 2020]; (E)-2-cyano-N-(4-[[(3,4-dimethylisoxazol-5-yl)amino]sulfonyl]phenyl)-3-(ethylamino)-3-mercapto-acrylamide [Nasr 2020]; (E)-2-cyano-N-(4-[[(3,4-dimethylisoxazol-5-yl)amino]sulfonyl]phenyl)-3-(methylamino)-3-(2',3',4',6'-tetra-O-acetyl-beta-D-glucopyranosylthio)acrylamide [Nasr 2020]; (E)-2-cyano-N-(4-[[(3,4-dimethylisoxazol-5-yl)amino]sulfonyl]phenyl)-3-mercapto-3-(methylamino)acrylamide [Nasr 2020]; (E)-3-(allylamino)-2-cyano-N-(4-[[(3,4-dimethylisoxazol-5-yl) amino]sulfonyl]phenyl)-3-(2',3',4',6'-tetra-O-acetyl-beta-D-galactopyranosylthio)acrylamide [Nasr 2020]; (E)-3-(allylamino)-2-cyano-N-(4-[[(3,4-dimethylisoxazol-5-yl)amino]sulfonyl]phenyl)-3-(2',3',4',6'-tetra-O-acetyl-beta-D-glucopyranosylthio)acrylamide [Nasr 2020]; (E)-3-(allylamino)-2-cyano-N-(4-[[(3,4-dimethylisoxazol-5-yl)amino]sulfonyl]phenyl)-3-(ethylthio)-acrylamide [Nasr 2020]
Ki in Streptococcus pneumoniae: 0.00059 mM for sulfamethoxazole [Vinnicombe 1999]; 0.00085 mM for sulfanilamide [Vinnicombe 1999]; 0.015 mM for folate [Vinnicombe 1999]; 0.025 mM for sulfaquinoxazoline [Vinnicombe 1999]; KI values of sulfathiazole inhibition on Streptococcus pneumoniae strains with different repeats of amino acids [Haasum 2001]
KM in Streptococcus pneumoniae: activity in Streptococcus pneumoniae strains with different repeats of amino acids [Haasum 2001]
Specific activity in Streptococcus pneumoniae: 0.29 µmol/min/mg [Vinnicombe 1999]
Variants in Streptococcus pneumoniae: GS60 (insertion of glycine-serine dipeptide into loop 2 beginning at position 60, sulfonamide resistant, no effect on diphosphate affinity, no effect on 6-hydroxymethyl-7,8-dihydropterin diphosphate binding: KD: 46 +/-5 microM (k(on): 260000 1/M*s, k(off): 12 1/s), reduced binding of p-aminobenzoic acid: KD: 16 +/-6 microM, no detectable binding of sulfamethoxazole) [Levy 2008]; InsY63 (insertion of tyrosine residue in loop 2, sulfonamide resistant, no effect on diphosphate affinity, no effect on 6-hydroxymethyl-7,8-dihydropterin diphosphate binding: KD: 48 +/-5 microM (k(on) = 240000 1/M*s, k(off): 11 1/sec), reduced binding of p-aminobenzoic acid: KD: 50 +/-6 microM, no detectable binding of sulfamethoxazole) [Levy 2008]
Crystal structure in Streptococcus pneumoniae: apoenzyme (PDB: 2VEF), complex with 6-hydroxymethyl-7,8-dihydropterin monophosphate (DHPP) (PDB: 2VEG), TIM alpha/beta barrel fold with highly conserved 6-hydroxymethyl-7,8-dihydropterin diphosphate-binding pocket, crystals: space group P2(1)2(1)2(1), unit cell parameters: a: 45, b: 90, c: 137, loop 1 and 2 highly flexible, dimer of two identical monomers in the asymmetric unit, in complex with DHPP only one monomer of the dimer has substrate bound wide-scale rearrangement of active site upon 6-hydroxymethyl-7,8-dihydropterin diphosphate (DHPPP) binding mediated by diphosphate moiety, hanging-drop method: 2 microlitre protein solution (13 mg/ml) + 2 microl precipitant (0.2 M ammonium iodide, 20% (w/v) poly(ethylene glycol) 3350) +/-2.5 mM DHPPP (hydrolysis to DHPP during crystallization), 7-14 days, molecular replacement-based structure determination [Levy 2008]
Cloning in Streptococcus pneumoniae: expression in different Escherichia coli strains [Haasum 2001]; from Streptococcus pneumoniae for expression in Escherichia coli XL2-Blue [Levy 2008]
Purification in Streptococcus pneumoniae: Superdex-200 HR and other chromatographic columns [Vinnicombe 1999]; gel filtration and ion-exchange chromatography [Haasum 2001]; precipitation from bacterial lysate by ammonium sufate (50% saturation), resuspension in Tris/HCl pH 8, Resource Q ion-exchange chromatography (elution with NaCl gradient), dialysis, Mono Q ion-exchange chromatography (elution with NaCl gradient), for crystallisation followed by Superdex 200 gel-filtration chromatography [Levy 2008]
Names used in Streptococcus pneumoniae: DHPS [Levy 2008, Nasr 2020]; dihydropteroate synthase [Levy 2008]

References:
[Vinnicombe 1999] Vinnicombe, H.G.; Derrick, J.P. Dihydropteroate synthase from Streptococcus pneumoniae: characterization of substrate binding order and sulfonamide inhibition (1999), Biochem. Biophys. Res. Commun., 258, 752-757.
[Nopponpunth 1999] Nopponpunth, V.; Sirawaraporn, W.; Greene, P.J.; Santi, D.V. Cloning and expression of Mycobacterium tuberculosis and Mycobacterium leprae dihydropteroate synthase in Escherichia coli (1999), J. Bacteriol., 181, 6814-6821.
[Haasum 2001] Haasum, Y.; Strom, K.; Wehelie, R.; Luna, V.; Roberts, M.C.; Maskell, J.P.; Hall, L.M.C.; Swedberg, G. Amino acid repetitions in the dihydropteroate synthase of Streptococcus pneumoniae lead to sulfonamide resistance with limited effects on substrate Km (2001), Antimicrob. Agents Chemother., 45, 805-809.
[Korsinczky 2004] Korsinczky, M.; Fischer, K.; Chen, N.; Baker, J.; Rieckmann, K.; Cheng, Q. Sulfadoxine resistance in Plasmodium vivax is associated with a specific amino acid in dihydropteroate synthase at the putative sulfadoxine-binding site (2004), Antimicrob. Agents Chemother., 48, 2214-2222.
[Iliades 2004] Iliades, P.; Meshnick, S.R.; Macreadie, I.G. Dihydropteroate synthase mutations in Pneumocystis jiroveci can affect sulfamethoxazole resistance in a Saccharomyces cerevisiae model (2004), Antimicrob. Agents Chemother., 48, 2617-2623.
[Lawrence 2005] Lawrence, M.C.; Iliades, P.; Fernley, R.T.; Berglez, J.; Pilling, P.A.; Macreadie, I.G. The three-dimensional structure of the bifunctional 6-hydroxymethyl-7,8-dihydropterin pyrophosphokinase/dihydropteroate synthase of Saccharomyces cerevisiae (2005), J. Mol. Biol., 348, 655-670.
[Berglez 2005] Berglez, J.; Pilling, P.; Macreadie, I.; Fernley, R.T. Purification, properties, and crystallization of Saccharomyces cerevisiae dihydropterin pyrophosphokinase-dihydropteroate synthase (2005), Protein Expr. Purif., 41, 355-362.
[Auliff 2006] Auliff, A.; Wilson, D.W.; Russell, B.; Gao, Q.; Chen, N.; Anh le, N.; Maguire, J.; Bell, D.; O'Neil, M.T.; Cheng, Q. Amino acid mutations in Plasmodium vivax DHFR and DHPS from several geographical regions and susceptibility to antifolate drugs (2006), Am. J. Trop. Med. Hyg., 75, 617-621.
[Fernley 2007] Fernley, R.T.; Iliades, P.; Macreadie, I. A rapid assay for dihydropteroate synthase activity suitable for identification of inhibitors (2007), Anal. Biochem., 360, 227-234.
[Levy 2008] Levy, C.; Minnis, D.; Derrick, J.P. Dihydropteroate synthase from Streptococcus pneumoniae: structure, ligand recognition and mechanism of sulfonamide resistance (2008), Biochem. J., 412, 379-388.
[Rao 2008] Rao, G.S.; Kumar, M. Structure-based design of a potent and selective small peptide inhibitor of Mycobacterium tuberculosis 6-hydroxymethyl-7, 8-dihydropteroate synthase: a computer modelling approach (2008), Chem. Biol. Drug Des., 71, 540-545.
[Gengenbacher 2008] Gengenbacher, M.; Xu, T.; Niyomrattanakit, P.; Spraggon, G.; Dick, T. Biochemical and structural characterization of the putative dihydropteroate synthase ortholog Rv1207 of Mycobacterium tuberculosis (2008), FEMS Microbiol. Lett., 287, 128-135.
[Pornthanakasem 2016] Pornthanakasem, W.; Riangrungroj, P.; Chitnumsub, P.; Ittarat, W.; Kongkasuriyachai, D.; Uthaipibull, C.; Yuthavong, Y.; Leartsakulpanich, U. Role of Plasmodium vivax dihydropteroate synthase polymorphisms in sulfa drug resistance (2016), Antimicrob. Agents Chemother., 60, 4453-4463 .
[Nasr 2020] Nasr, T.; Bondock, S.; Ibrahim, T.M.; Fayad, W.; Ibrahim, A.B.; AbdelAziz, N.A.; Sakr, T.M. New acrylamide-sulfisoxazole conjugates as dihydropteroate synthase inhibitors (2020), Bioorg. Med. Chem., 28, 115444 .
[Yogavel 2018] Yogavel, M.; Nettleship, J.E.; Sharma, A.; Harlos, K.; Jamwal, A.; Chaturvedi, R.; Sharma, M.; Jain, V.; Chhibber-Goel, J.; Sharma, A. Structure of 6-hydroxymethyl-7,8-dihydropterin pyrophosphokinase-dihydropteroate synthase from Plasmodium vivax sheds light on drug resistance (2018), J. Biol. Chem., 293, 14962-14972 .
[Maghsoodloorad 2019] Maghsoodloorad, S.; Hosseinzadeh, N.; Haghighi, A.; Solgi, R.; Yusuf, M.; Hatam, G. Amino acid mutation in Plasmodium vivax dihydrofolate reductase (dhfr) and dihydropteroate synthetase (dhps) genes in Hormozgan Province, southern Iran (2019), J. Vector Borne Dis., 56, 170-173 .